# hsa-miR-5189-3p

Organism: Mus musculus
Source: miRTarBase
Content: experimentally tested microRNA to target interactions; genes are those of the organism named

Weak evidence from HITS-CLIP聽, PMID 24038734 (1):
- Ptbp1 (polypyrimidine tract binding protein 1)
